AMP biosynthesis via salvage pathway in Salmonella dublin (strain CT_02021853)

Class: Purine metabolism

Sub-pathway: AMP from ADP
Step 1 of 1: Adenylate kinase, gene adk (SeD_A0534), UniProt B5FLJ7, EC 2.7.4.3
  AMP + ATP = 2 ADP [RHEA:12973]
  Location: Cytoplasm
  Evidence for the pathway: by sequence model

Sub-pathway: AMP from adenine
Step 1 of 1: Adenine phosphoribosyltransferase, gene apt (SeD_A0527), UniProt B5FKY7, EC 2.4.2.7
  AMP + diphosphate = 5-phospho-alpha-D-ribose 1-diphosphate + adenine [RHEA:16609]
  Location: Cytoplasm
  Function: Catalyzes a salvage reaction resulting in the formation of AMP, that is energically less costly than de novo synthesis.
  Evidence for the pathway: by sequence model
